TRPM6 (transient receptor potential cation channel subfamily M member 6)
Homo sapiens, iPTMnet

Substrates (phosphorylation sites) (1):
- TRPM6 (transient receptor potential cation channel subfamily M member 6): T1851 (SIGNOR); T1851 (UniProt); PMID 18258429
